# PPP2R5C
Type: protein
Organism: Homo sapiens
Identifier: Q13362
Protein name: Serine/threonine-protein phosphatase 2A 56 kDa regulatory subunit gamma isoform

Curated causal relations that act on it:
CHEK2 (Serine/threonine-protein kinase Chk2) up-regulates PPP2R5C by phosphorylation.
  Evidence (PMID 15380617; Homo sapiens, HEK-293 cell): Found that chk2 associated with the b' regulatory subunit of protein phosphatase pp2a. In vitro kinase assays showed that b'gamma3 was a potent chk2 substrate. This phosphorylation increased the catalytic phosphatase activity of pp2a.

IER3 (Radiation-inducible immediate-early gene IEX-1) down-regulates PPP2R5C by binding.
  Evidence (PMID 16456541; Homo sapiens): Iex-1 binds to b56 subunits and perk independently, enhances b56 phosphorylation by erk at a conserved ser/pro site in this complex and triggers dissociation from the catalytic subunit.

ERK1/2 (protein family: MAPK3, MAPK1) down-regulates PPP2R5C by phosphorylation.
  Evidence (PMID 16456541; Homo sapiens; inferred from 70% family members): Iex-1 binds to b56 subunits and perk independently, enhances b56 phosphorylation by erk at a conserved ser/pro site in this complex and triggers dissociation from the catalytic subunit.

Gbeta (protein family: GNB5, GNB3, GNB1, GNB2, GNB4) down-regulates PPP2R5C by phosphorylation.
  Evidence (PMID 16456541; Homo sapiens; inferred from 70% family members): Iex-1 binds to b56 subunits and perk independently, enhances b56 phosphorylation by erk at a conserved ser/pro site in this complex and triggers dissociation from the catalytic subunit.

MAPK1 (Mitogen-activated protein kinase 1) down-regulates PPP2R5C by phosphorylation at Ser337 (QLAKCVSsPHFQVAE).
  Evidence (PMID 16456541; Homo sapiens): Iex-1 binds to b56 subunits and perk independently, enhances b56 phosphorylation by erk at a conserved ser/pro site in this complex and triggers dissociation from the catalytic subunit.

MAPK3 (Mitogen-activated protein kinase 3) down-regulates PPP2R5C by phosphorylation at Ser337 (QLAKCVSsPHFQVAE).
  Evidence (PMID 16456541; Homo sapiens): Iex-1 binds to b56 subunits and perk independently, enhances b56 phosphorylation by erk at a conserved ser/pro site in this complex and triggers dissociation from the catalytic subunit.